EC 1.7.99.1: hydroxylamine reductase (BRENDA)
Synonyms: fuscoredoxin, HCP, hybrid cluster protein, prismane protein, reductase, hydroxylamine (acceptor)
BRENDA pathways: nitrate assimilation
KEGG pathways: Nitrogen metabolism
MetaCyc pathways: protein S-nitrosylation and denitrosylation

Protein in Cucurbita pepo: studied in [Hucklesby 1970a, Hewitt 1966, Hucklesby 1970b, Cresswell 1965]
Substrates and products in Cucurbita pepo: hydroxylamine + reduced acceptor -> ammonia + oxidized acceptor (hydroxylamine reductase 1 reacts with reduced benzyl viologen, ferredoxin and FMNH2) [Hewitt 1966, Hucklesby 1970b]; hydroxylamine + reduced acceptor -> ammonia + oxidized acceptor (FADH2, NADPH) [Hewitt 1966]; hydroxylamine + reduced acceptor -> ammonia + oxidized acceptor (hydroxylamine reductase 2 reacts with benzyl viologen and dithionite) [Hucklesby 1970b]; hydroxylamine + reduced acceptor -> ammonia + oxidized acceptor (reduced benzyl viologen as electron donor) [Cresswell 1965]; nitrate + reduced benzyl viologen -> nitrite + H2O + oxidized benzyl viologen [Cresswell 1965]
Metals and ions in Cucurbita pepo: Iron (iron containing proteins: nitrite reductase-hydroxylamine reductase 1 and hydroxylamine reductase 2) [Hucklesby 1970a]
Activators (+) in Cucurbita pepo: 2,2'-bipyridyl (10% stimulation at 1 mM) [Cresswell 1965]; 8-hydroxyquinoline (5% stimulation at 1 mM) [Cresswell 1965]
Inhibitors (-) in Cucurbita pepo: Atabrine (hydroxylamine reductase 1) [Hucklesby 1970a]; bathophenanthroline (50% inhibition of hydroxylamine reductase 2 at 1 mM) [Hucklesby 1970a]; CO (with reduced benzyl viologen as electron donor, reductase 1: irreversible inhibition by light, reductase 2 : reversible inhibition by light) [Hucklesby 1970a]; hydrazine (hydroxylamine reductase 2, slight) [Hucklesby 1970a]; Isonicotinic acid (hydroxylamine reductase 2, slight) [Hucklesby 1970a]; Semicarbazide (hydroxylamine reductase 2, slight) [Hucklesby 1970a]; Guanidinium chloride (25% inhibition at 2 mM, 30% inhibition at 3 mM) [Hucklesby 1970b]; cyanide (100% inhibition at 5 mM) [Cresswell 1965]; hydrazine (hydrazine sulfate inhibits 10-15% at 4 mM) [Cresswell 1965]; nitrite [Cresswell 1965]; p-chloromercuribenzoate (47% inhibition at 0.5 mM) [Cresswell 1965]; phenylmercuric acetate (73% inhibition at 0.5 mM) [Cresswell 1965]; pyruvate (20% inhibition at 3.5 mM) [Cresswell 1965]
KM in Cucurbita pepo: 0.0075 mM for reduced benzyl viologen [Cresswell 1965]; 0.05-0.9 mM for hydroxylamine [Cresswell 1965]
Specific activity in Cucurbita pepo: specific activities after different purification methods [Hucklesby 1970b]
Source tissue in Cucurbita pepo: leaf [Hewitt 1966, Hucklesby 1970b]
Molecular weight in Cucurbita pepo: 35000 Da (hydroxylamine reductase 2, gel filtration) [Hewitt 1966, Hucklesby 1970b]; 60000 Da (hydroxylamine reductase 1, gel filtration) [Hewitt 1966, Hucklesby 1970b]
pH optimum in Cucurbita pepo: no clear or consistent pH optima observed with hydroxylamine reductase 1 and hydroxylamine reductase 2 [Hucklesby 1970b]
Thermal stability in Cucurbita pepo: 55 °C (10 min, 25-40% loss of activity) [Hucklesby 1970b]; 60 °C (10 min, 50-85% loss of activity) [Hucklesby 1970b]
Storage in Cucurbita pepo: -18°C, DEAE-cellulose fraction, often stable for several weeks, but unpredictable loss of activity [Hucklesby 1970b]

Protein in Caminibacter mediatlanticus: studied in [Haase 2017]
Natural substrates and products in Caminibacter mediatlanticus: hydroxylamine + ferricytochrome c <=> nitrite + ferrocytochrome c [Haase 2017]; hydroxylamine + ferrocytochrome c <=> NH3 + H2O + ferricytochrome c [Haase 2017]
Substrates and products in Caminibacter mediatlanticus: hydroxylamine + ferrocytochrome c <=> NH3 + H2O + ferricytochrome c (best substrate) [Haase 2017]; the recombinant enzyme is able to catalyze reduction of nitrite (yielding ammonium), EC 1.7.2.2, and hydroxylamine whereas hydroxylamine oxidation is negligible [Haase 2017]
Cofactors in Caminibacter mediatlanticus: cytochrome c (multiheme) [Haase 2017]
Metals and ions in Caminibacter mediatlanticus: Fe2+ (heme) [Haase 2017]
KM in Caminibacter mediatlanticus: 1.4 mM for hydroxylamine (oxidation reaction, recombinant MBP-tagged wild-type enzyme, pH 7.0, 37°C) [Haase 2017]; 1.5 mM for nitrite (recombinant MBP-tagged wild-type enzyme, pH 7.0, 37°C) [Haase 2017]; 4.7 mM for nitrite (recombinant MBP-tagged mutant W434Y, pH 7.0, 37°C) [Haase 2017]; 6 mM for hydroxylamine (reduction reaction, recombinant MBP-tagged wild-type enzyme, pH 7.0, 37°C) [Haase 2017]; 16.9 mM for hydroxylamine (reduction reaction, recombinant MBP-tagged mutant W434Y, pH 7.0, 37°C) [Haase 2017]
Specific activity in Caminibacter mediatlanticus: 0.01 µmol/min/mg (below, purified recombinant MBP-tagged enzyme mutant W434Y, substrate hydroxylamine, oxidation, pH 7.0, 37°C) [Haase 2017]; 0.1 µmol/min/mg (purified recombinant MBP-tagged wild-type enzyme, substrate hydroxylamine, oxidation, pH 7.0, 37°C) [Haase 2017]; 1 µmol/min/mg (purified recombinant MBP-tagged wild-type enzyme, substrate nitrite, pH 7.0, 37°C) [Haase 2017]; 2.9 µmol/min/mg (purified recombinant MBP-tagged enzyme mutant W434Y, substrate nitrite, pH 7.0, 37°C) [Haase 2017]; 98 µmol/min/mg (purified recombinant MBP-tagged enzyme mutant W434Y, substrate hydroxylamine, reduction, pH 7.0, 37°C) [Haase 2017]; 158 µmol/min/mg (purified recombinant MBP-tagged wild-type enzyme, substrate hydroxylamine, reduction, pH 7.0, 37°C) [Haase 2017]
Function in Caminibacter mediatlanticus: evolution (the enzyme is a member of the multiheme cytochrome c family. Members of the Hao subfamily, here called epilonHao proteins, have been predicted from the genomes of nitrate/nitrite-ammonifying bacteria that usually lack NrfA. Formation of a membrane-bound HaoCA assembly reminiscent of the menaquinol-oxidizing NrfHA complex. epsilonHao proteins form a subfamily of ammonifying cytochrome c nitrite reductases that represents a missing link in the evolution of NrfA, EC 1.7.2.2, and Hao, EC 1.7.99.1, enzymes, epsilonHao-type proteins are ancestors of different multiheme cytochrome c (MCC) subfamilies that catalyze either reductive (NrfA-type MCCs) or oxidative (Hao/Hdh-type MCCs) reactions. Comparison of the enzyme from Caminibacter mediatlanticus with NrfA from Wolinella succinogenes and Hao from Nitrosomonas europaea, overview) [Haase 2017]
Variants in Caminibacter mediatlanticus: introduction of a tyrosine residue at a position known to cause covalent trimerization of Hao proteins does neither stimulate hydroxylamine oxidation nor generate the Hao-typical absorbance maximum at 460 nm [Haase 2017]; W434Y (site-directed mutagenesis, the mutant shows unaltered hydroxylamine oxidation activity, but decreased hydroxylamine reduction and increased nitrite reduction compared to the wild-type enzyme) [Haase 2017]
pH optimum in Caminibacter mediatlanticus: 7 (assay at) [Haase 2017]
Temperature optimum in Caminibacter mediatlanticus: 37 °C (assay at) [Haase 2017]
Cloning in Caminibacter mediatlanticus: gene haoA, recombinant expression of wild-type and mutant enzymes in Wolinella succinogenes strain DSM 1740 as maltose-binding-protein fusion His6-tagged enzyme [Haase 2017]
Purification in Caminibacter mediatlanticus: recombinant wild-type and mutant MBP-tagged enzymes from Wolinella succinogenes strain DSM 1740 by affinity chromatography, cleavage of the MBP-tag by TEV protease [Haase 2017]
Names used in Caminibacter mediatlanticus: CmHao [Haase 2017]; epsilonHao [Haase 2017]; epsilonproteobacterial hydroxylamine oxidoreductase [Haase 2017]; haoA [Haase 2017]; cf. EC 1.7.2.2 [Haase 2017]

Protein in Campylobacter curvus: hcp (A7GXH2) [Haase 2017]
Natural substrates and products in Campylobacter curvus: hydroxylamine + ferricytochrome c <=> nitrite + ferrocytochrome c [Haase 2017]; hydroxylamine + ferrocytochrome c <=> NH3 + H2O + ferricytochrome c [Haase 2017]
Substrates and products in Campylobacter curvus: the recombinant enzyme is able to catalyze reduction of nitrite (yielding ammonium), EC 1.7.2.2, and hydroxylamine whereas hydroxylamine oxidation is negligible [Haase 2017]
Cofactors in Campylobacter curvus: cytochrome c (multiheme) [Haase 2017]
Metals and ions in Campylobacter curvus: Fe2+ (heme) [Haase 2017]
KM in Campylobacter curvus: 1.5 mM for hydroxylamine (oxidation reaction, recombinant MBP-tagged wild-type enzyme, pH 7.0, 37°C) [Haase 2017]; 5.3 mM for hydroxylamine (oxidation reaction, recombinant MBP-tagged mutant W434Y, pH 7.0, 37°C) [Haase 2017]; 6.6 mM for hydroxylamine (reduction reaction, recombinant MBP-tagged wild-type enzyme, pH 7.0, 37°C) [Haase 2017]; 6.75 mM for hydroxylamine (reduction reaction, recombinant MBP-tagged mutant W434Y, pH 7.0, 37°C) [Haase 2017]
Specific activity in Campylobacter curvus: 0.03 µmol/min/mg (purified recombinant MBP-tagged wild-type enzyme, substrate hydroxylamine, oxidation, pH 7.0, 37°C) [Haase 2017]; 0.04 µmol/min/mg (below, purified recombinant MBP-tagged enzyme mutant W434Y, substrate hydroxylamine, oxidation, pH 7.0, 37°C) [Haase 2017]; 68 µmol/min/mg (purified recombinant MBP-tagged wild-type enzyme, substrate hydroxylamine, reduction, pH 7.0, 37°C) [Haase 2017]; 77 µmol/min/mg (purified recombinant MBP-tagged enzyme mutant W434Y, substrate hydroxylamine, reduction, pH 7.0, 37°C) [Haase 2017]
Function in Campylobacter curvus: evolution (the enzyme is a member of the multiheme cytochrome c family. Members of the Hao subfamily, here called epilonHao proteins, have been predicted from the genomes of nitrate/nitrite-ammonifying bacteria that usually lack NrfA. Formation of a membrane-bound HaoCA assembly reminiscent of the menaquinol-oxidizing NrfHA complex. epsilonHao proteins form a subfamily of ammonifying cytochrome c nitrite reductases that represents a missing link in the evolution of NrfA, EC 1.7.2.2, and Hao, EC 1.7.99.1, enzymes, epsilonHao-type proteins are ancestors of different multiheme cytochrome c (MCC) subfamilies that catalyze either reductive (NrfA-type MCCs) or oxidative (Hao/Hdh-type MCCs) reactions. Comparison of the enzyme from Campylobacter curvus with NrfA from Wolinella succinogenes and Hao from Nitrosomonas europaea, overview) [Haase 2017]
Variants in Campylobacter curvus: introduction of a tyrosine residue at a position known to cause covalent trimerization of Hao proteins does neither stimulate hydroxylamine oxidation nor generate the Hao-typical absorbance maximum at 460 nm [Haase 2017]; W434Y (site-directed mutagenesis, the mutant shows unaltered hydroxylamine oxidation, but slightly reduced hydroxylamine reduction and significantly reduced nitrite reduction compared to the wild-type enzyme) [Haase 2017]
pH optimum in Campylobacter curvus: 7 (assay at) [Haase 2017]
Temperature optimum in Campylobacter curvus: 37 °C (assay at) [Haase 2017]
Cloning in Campylobacter curvus: gene haoA, recombinant expression of wild-type and mutant enzymes in Wolinella succinogenes strain DSM 1740 as maltose-binding-protein fusion His6-tagged enzyme [Haase 2017]
Purification in Campylobacter curvus: recombinant wild-type and mutant MBP-tagged enzymes from Wolinella succinogenes strain DSM 1740 by affinity chromatography, cleavage of the MBP-tag by TEV protease [Haase 2017]
Names used in Campylobacter curvus: CcuHao [Haase 2017]; epsilonHao [Haase 2017]; epsilonproteobacterial hydroxylamine oxidoreductase [Haase 2017]; haoA [Haase 2017]; cf. EC 1.7.2.2 [Haase 2017]

Protein in Campylobacter fetus subsp. fetus: studied in [Haase 2017]
Natural substrates and products in Campylobacter fetus subsp. fetus: hydroxylamine + ferricytochrome c <=> nitrite + ferrocytochrome c [Haase 2017]; hydroxylamine + ferrocytochrome c <=> NH3 + H2O + ferricytochrome c [Haase 2017]; the recombinant enzyme is able to catalyze reduction of nitrite (yielding ammonium), EC 1.7.2.2, and hydroxylamine whereas hydroxylamine oxidation is negligible [Haase 2017]
Cofactors in Campylobacter fetus subsp. fetus: cytochrome c (multiheme) [Haase 2017]
Metals and ions in Campylobacter fetus subsp. fetus: Fe2+ (heme) [Haase 2017]
KM in Campylobacter fetus subsp. fetus: 1 mM for hydroxylamine (oxidation reaction, recombinant MBP-tagged wild-type enzyme, pH 7.0, 37°C) [Haase 2017]; 1.9 mM for hydroxylamine (reduction reaction, recombinant MBP-tagged wild-type enzyme, pH 7.0, 37°C) [Haase 2017]; 7.4 mM for hydroxylamine (reduction reaction, recombinant MBP-tagged mutant W434Y, pH 7.0, 37°C) [Haase 2017]
Specific activity in Campylobacter fetus subsp. fetus: 0.01 µmol/min/mg (below, purified recombinant MBP-tagged enzyme mutant W434Y, substrate hydroxylamine, oxidation, pH 7.0, 37°C) [Haase 2017]; 0.07 µmol/min/mg (purified recombinant MBP-tagged wild-type enzyme, substrate hydroxylamine, oxidation, pH 7.0, 37°C) [Haase 2017]; 149 µmol/min/mg (purified recombinant MBP-tagged wild-type enzyme, substrate hydroxylamine, reduction, pH 7.0, 37°C) [Haase 2017]; 225 µmol/min/mg (purified recombinant MBP-tagged enzyme mutant W434Y, substrate hydroxylamine, reduction, pH 7.0, 37°C) [Haase 2017]
Function in Campylobacter fetus subsp. fetus: evolution (the enzyme is a member of the multiheme cytochrome c family. Members of the Hao subfamily, here called epilonHao proteins, have been predicted from the genomes of nitrate/nitrite-ammonifying bacteria that usually lack NrfA. Formation of a membrane-bound HaoCA assembly reminiscent of the menaquinol-oxidizing NrfHA complex. epsilonHao proteins form a subfamily of ammonifying cytochrome c nitrite reductases that represents a missing link in the evolution of NrfA, EC 1.7.2.2, and Hao, EC 1.7.99.1, enzymes, epsilonHao-type proteins are ancestors of different multiheme cytochrome c (MCC) subfamilies that catalyze either reductive (NrfA-type MCCs) or oxidative (Hao/Hdh-type MCCs) reactions. Comparison of the enzyme from Campylobacter fetus with NrfA from Wolinella succinogenes and Hao from Nitrosomonas europaea, overview) [Haase 2017]
Variants in Campylobacter fetus subsp. fetus: introduction of a tyrosine residue at a position known to cause covalent trimerization of Hao proteins does neither stimulate hydroxylamine oxidation nor generate the Hao-typical absorbance maximum at 460 nm [Haase 2017]; W434Y (site-directed mutagenesis, the mutant shows unaltered hydroxylamine oxidation activity, but highly increased hydroxylamine reduction and highly reduced nitrite reduction compared to the wild-type enzyme) [Haase 2017]
pH optimum in Campylobacter fetus subsp. fetus: 7 (assay at) [Haase 2017]
Temperature optimum in Campylobacter fetus subsp. fetus: 37 °C (assay at) [Haase 2017]
Cloning in Campylobacter fetus subsp. fetus: gene haoA, recombinant expression of wild-type and mutant enzymes in Wolinella succinogenes strain DSM 1740 as maltose-binding-protein fusion His6-tagged enzyme [Haase 2017]
Purification in Campylobacter fetus subsp. fetus: recombinant wild-type and mutant MBP-tagged enzymes from Wolinella succinogenes strain DSM 1740 by affinity chromatography, cleavage of the MBP-tag by TEV protease [Haase 2017]
Names used in Campylobacter fetus subsp. fetus: CfHao [Haase 2017]; epsilonHao [Haase 2017]; epsilonproteobacterial hydroxylamine oxidoreductase [Haase 2017]; haoA [Haase 2017]; cf. EC 1.7.2.2 [Haase 2017]

Protein in Pyrococcus furiosus: studied in [Overeijnder 2009]
Substrates and products in Pyrococcus furiosus: hydroxylamine + reduced methyl viologen -> ammonia + oxidized methyl viologen [Overeijnder 2009]
Metals and ions in Pyrococcus furiosus: Iron (the enzyme contains 2.7 Fe per molecule, in the case of full occupation of a hybrid cluster and a [4Fe-4S] cluster 8 Fe/molecule can be expected) [Overeijnder 2009]
KM in Pyrococcus furiosus: 0.4 mM for hydroxylamine (purified enzyme, at 70°C and pH 9.0) [Overeijnder 2009]
kcat in Pyrococcus furiosus: 3.8 s-1 for hydroxylamine (purified enzyme, at 70°C and pH 9.0) [Overeijnder 2009]
kcat/KM in Pyrococcus furiosus: 9.5 mM-1 s-1 for hydroxylamine (purified enzyme, at 70°C and pH 9.0) [Overeijnder 2009]
Specific activity in Pyrococcus furiosus: 3.7 µmol/min/mg (purified enzyme, at 70°C and pH 9.0) [Overeijnder 2009]
Subunits in Pyrococcus furiosus: homodimer (2 * 52000, SDS-PAGE) [Overeijnder 2009]; homodimer (2 * 51300, calculated from amino acid sequence) [Overeijnder 2009]
Molecular weight in Pyrococcus furiosus: 51300 Da (2 * 51300, calculated from amino acid sequence) [Overeijnder 2009]; 52000 Da (2 * 52000, SDS-PAGE) [Overeijnder 2009]; 102000 Da (native PAGE) [Overeijnder 2009]; 102600 Da (calculated from amino acid sequence) [Overeijnder 2009]
Cloning in Pyrococcus furiosus: expressed in Escherichia coli BL21(DE3) cells [Overeijnder 2009]
Purification in Pyrococcus furiosus: Poros HQ anion-exchange column chromatography and Superdex 200 gel filtration [Overeijnder 2009]
Names used in Pyrococcus furiosus: fuscoredoxin [Overeijnder 2009]; HCP [Overeijnder 2009]; hybrid cluster protein [Overeijnder 2009]; prismane protein [Overeijnder 2009]

Protein in Nautilia profundicola: studied in [Haase 2017]
Natural substrates and products in Nautilia profundicola: hydroxylamine + ferricytochrome c <=> nitrite + ferrocytochrome c [Haase 2017]; hydroxylamine + ferrocytochrome c <=> NH3 + H2O + ferricytochrome c [Haase 2017]
Substrates and products in Nautilia profundicola: hydroxylamine + ferrocytochrome c <=> NH3 + H2O + ferricytochrome c (best substrate) [Haase 2017]; the recombinant enzyme is able to catalyze reduction of nitrite (yielding ammonium), EC 1.7.2.2, and hydroxylamine whereas hydroxylamine oxidation is negligible [Haase 2017]
Cofactors in Nautilia profundicola: cytochrome c (multiheme) [Haase 2017]
Metals and ions in Nautilia profundicola: Fe2+ (heme) [Haase 2017]
Specific activity in Nautilia profundicola: 0.01 µmol/min/mg (below, purified recombinant MBP-tagged wild-type enzyme, substrate hydroxylamine, oxidation, pH 7.0, 37°C) [Haase 2017]; 29 µmol/min/mg (purified recombinant MBP-tagged wild-type enzyme, substrate hydroxylamine, reduction, pH 7.0, 37°C) [Haase 2017]
Function in Nautilia profundicola: evolution (the enzyme is a member of the multiheme cytochrome c family. Members of the Hao subfamily, here called epilonHao proteins, have been predicted from the genomes of nitrate/nitrite-ammonifying bacteria that usually lack NrfA. Formation of a membrane-bound HaoCA assembly reminiscent of the menaquinol-oxidizing NrfHA complex. epsilonHao proteins form a subfamily of ammonifying cytochrome c nitrite reductases that represents a missing link in the evolution of NrfA, EC 1.7.2.2, and Hao, EC 1.7.99.1, enzymes, epsilonHao-type proteins are ancestors of different multiheme cytochrome c (MCC) subfamilies that catalyze either reductive (NrfA-type MCCs) or oxidative (Hao/Hdh-type MCCs) reactions. Comparison of the enzyme from Nautilia profundicola with NrfA from Wolinella succinogenes and Hao from Nitrosomonas europaea, overview) [Haase 2017]
pH optimum in Nautilia profundicola: 7 (assay at) [Haase 2017]
Temperature optimum in Nautilia profundicola: 37 °C (assay at) [Haase 2017]
Cloning in Nautilia profundicola: gene haoA, recombinant expression in Wolinella succinogenes strain DSM 1740 as maltose-binding-protein fusion His6-tagged enzyme [Haase 2017]
Purification in Nautilia profundicola: recombinant MBP-tagged enzyme from Wolinella succinogenes strain DSM 1740 by affinity chromatography, cleavage of the MBP-tag by TEV protease [Haase 2017]
Names used in Nautilia profundicola: epsilonHao [Haase 2017]; epsilonproteobacterial hydroxylamine oxidoreductase [Haase 2017]; haoA [Haase 2017]; cf. EC 1.7.2.2 [Haase 2017]; NpHao [Haase 2017]

Protein in Pseudomonas aeruginosa: studied in [Walker 1961]
Substrates and products in Pseudomonas aeruginosa: hydroxylamine + reduced acceptor -> ammonia + oxidized acceptor (with pyocyanine or reduced methylene blue as electron donor) [Walker 1961]; nitrate + FADH2 <=> nitrite + FAD + H2O [Walker 1961]; nitrate + reduced methylene blue <=> nitrite + H2O + oxidized methylene blue [Walker 1961]; nitrate + reduced pyocyanine <=> nitrite + H2O + oxidized pyocyanine [Walker 1961]
Cofactors in Pseudomonas aeruginosa: FAD (flavoprotein, contains 0.9 nmol FAD per mg protein) [Walker 1961]
Metals and ions in Pseudomonas aeruginosa: Co2+ (can substitute for Mn2+, only 10% as effective) [Walker 1961]; Mn2+ (required for maximal activity) [Walker 1961]
Inhibitors (-) in Pseudomonas aeruginosa: Cu2+ (inhibition of dialyzed enzyme at 0.0005 mM) [Walker 1961]; hydrazine (competitive inhibition) [Walker 1961]; Zn2+ (inhibition of dialyzed enzyme at 0.0005 mM) [Walker 1961]
KM in Pseudomonas aeruginosa: 0.0000004 mM for hydroxylamine [Walker 1961]; 0.00001 mM for FADH2 [Walker 1961]; 0.000012 mM for reduced pyocyanine [Walker 1961]; 0.000044 mM for reduced methylene blue [Walker 1961]
Specific activity in Pseudomonas aeruginosa: 2.87 µmol/min/mg [Walker 1961]
pH optimum in Pseudomonas aeruginosa: 7.8 [Walker 1961]
Temperature optimum in Pseudomonas aeruginosa: 37 °C [Walker 1961]

Protein in Escherichia coli: studied in [Wolfe 2002]
Substrates and products in Escherichia coli: hydroxylamine + reduced acceptor -> ammonia + oxidized acceptor [Wolfe 2002]
Activators (+) in Escherichia coli: CN- (stimulates at concentrations above 5 mM) [Wolfe 2002]
Inhibitors (-) in Escherichia coli: oxygen (reversible inhibition) [Wolfe 2002]
KM in Escherichia coli: 2.5 mM for hydroxylamine (at pH 9) [Wolfe 2002]; 38.9 mM for hydroxylamine (at pH 7.5) [Wolfe 2002]
Specific activity in Escherichia coli: 92 µmol/min/mg (at pH 7.5) [Wolfe 2002]; 458 µmol/min/mg (at pH 9) [Wolfe 2002]
pH optimum in Escherichia coli: 9 [Wolfe 2002]
Names used in Escherichia coli: hybrid cluster protein (i.e. HCP, formerly termed prismane protein) [Wolfe 2002]

Protein in Spinacia oleracea: hydroxylamine reductase 1, hydroxylamine reductase 2 [Hewitt 1966]
Substrates and products in Spinacia oleracea: hydroxylamine + reduced acceptor -> ammonia + oxidized acceptor (hydroxylamine reductase 1 reacts with reduced benzyl viologen, ferredoxin and FMNH2) [Hewitt 1966]; hydroxylamine + reduced acceptor -> ammonia + oxidized acceptor (hydroxylamine reductase 2 reacts with reduced benzyl viologen) [Hewitt 1966]; hydroxylamine + reduced acceptor -> ammonia + oxidized acceptor (FADH2, NADPH) [Hewitt 1966]
Source tissue in Spinacia oleracea: leaf [Hewitt 1966]
Molecular weight in Spinacia oleracea: 32000 Da (hydroxylamine reductase 1, gel filtration) [Hewitt 1966]; 65000 Da (hydroxylamine reductase 2, gel filtration) [Hewitt 1966]

Protein in Triticum aestivum: wheat, nitrite reductase and hydroxylamine reductase are distinct enzymes [Sawhney 1975]
Substrates and products in Triticum aestivum: hydroxylamine + reduced acceptor -> ammonia + oxidized acceptor (methyl viologen is more effective than benzyl viologen, flavin nucleotides are also utilized but to a lesser extent) [Sawhney 1975]
Localisation in Triticum aestivum: chloroplast [Sawhney 1975]
Source tissue in Triticum aestivum: leaf [Sawhney 1975]
pH optimum in Triticum aestivum: 7.8 [Sawhney 1975]
Thermal stability in Triticum aestivum: 45 °C (20 min, 25-38% loss of activity) [Sawhney 1975]
Storage in Triticum aestivum: 0°C, 65% activity with methyl viologen after 24 hours, 40% activity with benzyl viologen after 24 hours [Sawhney 1975]

Protein in Candidatus Kuenenia stuttgartiensis: studied in [Ferousi 2021]
Substrates and products in Candidatus Kuenenia stuttgartiensis: hydroxylamine + reduced methyl viologen -> NH3 + H2O + oxidized methyl viologen [Ferousi 2021]; the enzyme is not able to oxidize hydroxylamine or hydrazine [Ferousi 2021]
Cofactors in Candidatus Kuenenia stuttgartiensis: heme (octaheme) [Ferousi 2021]
Purification in Candidatus Kuenenia stuttgartiensis: Q Sepharose column chromatography and hydroxyapatite column chromatography [Ferousi 2021]
Names used in Candidatus Kuenenia stuttgartiensis: HAOr [Ferousi 2021]; Kustc0458 [Ferousi 2021]

Protein in Aspergillus niger: iron-chlorin protein also catalyzes methyl viologen-linked reduction of hydroxylamine and that of nitrite at a slower rate [Horie 1976]
Metals and ions in Aspergillus niger: Iron (iron-chlorin protein also catalyzes methyl viologen-linked reduction of hydroxylamine and nitrite at a slower rate) [Horie 1976]
Molecular weight in Aspergillus niger: 280000-320000 Da (gel filtration and sedimentation) [Horie 1976]
Crystal structure in Aspergillus niger: gradual concentration for 7 weeks [Horie 1976]

References:
[Walker 1961] Walker, G.C.; Nicholas, D.J.D. Hydroxylamine reductase from Pseudomonas aeruginosa (1961), Biochim. Biophys. Acta, 49, 361-368.
[Horie 1976] Horie, S.; Watanabe, T.; Nakamura, S. Isolation, properties, and crystallization of an iron-chlorin protein from Aspergillus niger (1976), J. Biochem., 80, 579-593.
[Hucklesby 1970a] Hucklesby, D.P.; Hewitt, E.J.; James, D.M. Possible active sites in nitrite reductase and hydroxylamine reductases from vegetable marrow (Curcubita pepo L.) (1970), Biochem. J., 117, 30P.
[Hewitt 1966] Hewitt, E.J.; Hucklesby, D.P. Molecular exclusion chromatography of nitrite and hydroxylamine reductases from plants with reference to electron donor systems (1966), Biochem. Biophys. Res. Commun., 25, 689-693.
[Wolfe 2002] Wolfe, M.T.; Heo, J.; Garavelli, J.S.; Ludden, P.W. Hydroxylamine reductase activity of the hybrid cluster protein from Escherichia coli (2002), J. Bacteriol., 184, 5898-5902.
[Hucklesby 1970b] Hucklesby, D.P.; Hewitt, E.J. Nitrite and hydroxylamine reduction in higher plants. Fractionation, electron donor and substrate specificity of leaf enzymes, principally from vegetable marrow (Cucurbita pepo L.) (1970), Biochem. J., 119, 615-627.
[Sawhney 1975] Sawhney, S.K.; Nicholas, D.J.D. Nitrite, hydroxylamine and sulphite reductases in wheat leaves (1975), Phytochemistry, 14, 1499-1503.
[Cresswell 1965] Cresswell, C.F.; Hageman, R.H.; Hewitt, E.J.; Hucklesby, D.P. The reduction of nitrate, nitrite and hydroxylamine to ammonia by enzymes from Curcubita pepo L. in the presence of reduced benzyl viologen as electron donor (1965), Biochem. J., 94, 40-53.
[Overeijnder 2009] Overeijnder, M.L.; Hagen, W.R.; Hagedoorn, P.L. A thermostable hybrid cluster protein from Pyrococcus furiosus: effects of the loss of a three helix bundle subdomain (2009), J. Biol. Inorg. Chem., 14, 703-710.
[Haase 2017] Haase, D.; Hermann, B.; Einsle, O.; Simon, J. Epsilonproteobacterial hydroxylamine oxidoreductase (epsilonHao) characterization of a missing link in the multihaem cytochrome c family (2017), Mol. Microbiol., 105, 127-138 .
[Ferousi 2021] Ferousi, C.; Schmitz, R.; Maalcke, W.; Lindhoud, S.; Versantvoort, W.; Jetten, M.; Reimann, J.; Kartal, B. Characterization of a nitrite-reducing octaheme hydroxylamine oxidoreductase that lacks the tyrosine cross-link (2021), J. Biol. Chem., 296, 100476 .